The insulin/IGF-1 signaling pathway in regulating FoxO3 activity is conserved between C
FOXO3 and Exceptional Longevity: Insights From Hydra to Humans. Philip M.C. Davy, et al. Curr Top Dev Biol. ;127:193-212. PMC7295567, F1

The role of the insulin/IGF-1 signaling pathway in regulating FoxO3 activity is conserved between C. elegans/D. melanogaster/humans. Following extracellular binding of the insulin receptor (InR) by a substrate (e.g., insulin or insulin-like growth factor-1), the insulin receptor substrate (IRS) associates with InR on the cytoplasmic side of the cellular membrane. IRS in turn recruits PI3K which phosphorylates the membrane lipid phosphatidylinositol-2-phosphate (PIP2), creating phosphatidylinositol-3-phosphate (PIP3). PIP3 is bound by phosphoinositide-dependent protein kinase-1 (PDPK1) which activates AKT via phosphorylation. Active AKT inhibits the nuclear translocation of FoxO3 and promotes its exclusion from the nucleus via a phosphorylation event. Phosphorylated FoxO3 is bound by the 14–3-3 regulator protein, leading to ubiquitination and proteasomal degradation.

Possible Homo sapiens genes, matched automatically to the figure's text: PDPK1, PDK1, IST1, FOXO3
